The Ezrin/Radixin/Moesin (Ezrin) Family (TC 8.A.25)

Transporter Classification Database family. Class 8: Accessory Factors Involved in Transport; subclass 8.A: Auxiliary transport proteins.

Ezrin (cytovillin, villin-2, band 41 homologue, p81; 586 aas) binds to the PDZ domains in EBP50 (NHERF; 8.A.24) which organizes a number of receptors and channels. It contains a FERM domain (residues 200-290) that binds to PDZ domains in many proteins. The binding of ezrin to EBP50 induces major changes in CFTR (3.A.1.202.1) (Li et al., 2005). It provides connections to the cytoskeleton near the plasma membrane. It is a soluble protein that is primarily localized in the cell, for example, to the apical membrane of parietal cells in animals, dependent on other proteins. It is phosphorylated by tyrosine kinases. There are hundreds of homologues in the family including the neurofibromatosis-2 protein, myosin-like proteins and the tegumental antigen. It shows sequence similarity to domains in tyrosine protein-P phosphatases. There are four 4.1 proteins: 4.1R, 4.1N, 4.1G and 4.1B. These proteins promote organization of many channel proteins in the cytoplasmic membrane (Baines et al. 2009).

Proteins of the 4.1 family, homologous to ezrin throughout most of their lengths, are characteristic of eumetazoan organisms (Baines et al. 2014). Invertebrates contain single 4.1 genes and the Drosophila model suggests that 4.1 is essential for animal life. Vertebrates have four paralogues, known as 4.1R, 4.1N, 4.1G and 4.1B, which are additionally duplicated in the ray- finned fish. Protein 4.1R was the first to be discovered: it is a major mammalian erythrocyte cytoskeletal protein, essential to the mechanochemical properties of red cell membranes because it promotes the interaction between spectrin and actin in the membrane cytoskeleton. 4.1R also binds certain phospholipids and is required for the stable cell surface accumulation of a number of erythrocyte transmembrane proteins that span multiple functional classes; these include cell adhesion molecules, transporters and a chemokine receptor. The vertebrate 4.1 proteins are expressed in most tissues, and they are required for the correct cell surface accumulation of a very wide variety of membrane proteins including G-Protein coupled receptors, voltage-gated and ligand-gated channels, as well as the classes identified in erythrocytes. Indeed, such large numbers of protein interactions have been mapped for mammalian 4.1 proteins, most especially 4.1R, that it appears that they can act as hubs for membrane protein organization. The range of critical interactions of 4.1 proteins is reflected in disease relationships that include hereditary anaemias, tumour suppression, control of heartbeat and nervous system function. The 4.1 proteins are defined by their domain structure: apart from the spectrin/actin-binding domain they have FERM and FERM-adjacent domains and a unique C-terminal domain. Both the FERM and C-terminal domains can bind transmembrane proteins. The spectrum of interactions of the 4.1 proteins overlaps with that of another membrane-cytoskeleton linker, ankyrin (Baines et al. 2014).

The Ezrin/Radixin/Moesin (ERM) family of proteins act as cross-linkers between the plasma membrane and the actin cytoskeleton (Strandberg et al. 2024). This mechanism plays an essential role in processes related to membrane remodeling and organization, such as cell polarization, morphogenesis and adhesion, as well as in membrane protein trafficking and signaling pathways. For several human aquaporin (AQP) isoforms, an interaction between the ezrin band Four-point-one, Ezrin, Radixin, Moesin (FERM)-domain and the AQP C-terminus has been demonstrated, and this is believed to be important for AQP localization in the plasma membrane. Strandberg et al. 2024 investigated the structural basis for the interaction between ezrin and two human AQPs: AQP2 and AQP5. Full-length AQP2 and AQP5 as well as peptides corresponding to their C-termini interact with the ezrin FERM-domain with affinities in the low micromolar range. Modelling of the AQP2 and AQP5 FERM complexes using ColabFold reveals a common mode of binding in which the proximal and distal parts of the AQP C-termini bind simultaneously to distinct binding sites of FERM. While the interaction at each site closely resembles other FERM-complexes, the concurrent interaction with both sites has only been observed in the complex between moesin and its C-terminus which causes auto-inhibition. The proposed interaction between AQP2/AQP5 and FERM thus represents a novel binding mode for extrinsic ERM-interacting partners (Strandberg et al. 2024).